Relations of Homo sapiens DTD1 in Comparative Toxicogenomics Database, through Pathway Commons
This database curates links between chemicals and genes. Its gene-to-gene pairs are inferred by rule, often only because both genes are linked to the same chemical, so the cited papers may not show a direct effect.

DTD1 has its expression controlled by FGF2 [PMID 37664457].
DTD1 has its state changed by AQP7 [PMID 11972053, 32406909]; AQP9 [PMID 11972053, 19341753, 32406909]; AS3MT [PMID 28537708, 32406909]; CTSL [PMID 23968587, 32406909]; GSTO1 [PMID 16930657, 32406909]; PNP [PMID 12928150, 19248796, 32406909]; SLCO1B1 [PMID 16479312, 32406909].
DTD1 is affected by Lactic Acid [PMID 30851411]; aflatoxin B1 [PMID 21641981, 30157460]; all-trans-retinoic acid [PMID 33167477]; aristolochic acid A [PMID 33212167]; arsenite(3-) [PMID 32406909]; benzo[a]pyrene [PMID 21632981, 21715664, 27901495, 30157460]; benzo[a]pyrene diol epoxide I [PMID 20382639]; bisphenol A [PMID 30903817, 31601247]; caffeine [PMID 35688186]; cisplatin [PMID 27594783]; cyclosporin A [PMID 20106945, 25562108, 27989131]; doxorubicin [PMID 29803840]; ethyl methanesulfonate [PMID 23649840]; formaldehyde [PMID 23649840]; fulvestrant [PMID 31601247]; ivermectin [PMID 32959892]; methyl methanesulfonate [PMID 23649840]; nickel sulfate [PMID 22714537]; paracetamol [PMID 25704631]; perfluorononanoic acid [PMID 32588087]; sodium arsenite [PMID 22714537]; sunitinib [PMID 31533062]; temozolomide [PMID 31758290]; testosterone [PMID 33359661]; valproic acid [PMID 25979313].
DTD1 is in a complex with G3BP1.